Starch and sucrose metabolism in Natronomonas pharaonis
Subsystem of OptFlux repository model iOG654, a genome-scale metabolic model of Natronomonas pharaonis. It holds 3 reactions.
The model file names no subsystems; reactions are grouped by the subsystem or pathway that their identifiers have in BiGG, VMH, KEGG or MetaCyc, so a group may be only a fragment of its pathway.

1. 2.4.1.15 (R02737)
   UDPglucose + alpha-D-Glucose 6-phosphate -> UDP + alpha,alpha'-Trehalose 6-phosphate + H+  (intracellular)

2. 3.1.3.12 (R02778)
   alpha,alpha'-Trehalose 6-phosphate + H2O -> alpha,alpha-Trehalose + Orthophosphate  (intracellular)

3. 5.1.3.6 (R01385)
   UDPglucuronate <-> UDP-D-galacturonate  (intracellular)